# BTBD1
Organism: Homo sapiens
Identifier: Q9H0C5
Protein name: BTB/POZ domain-containing protein 1

Regulation collected from pathway and interaction resources:
AR (Androgen receptor) regulates transcription of BTBD1 [HTRIdb; PMID 20610535]
FOXP3 (Forkhead box protein P3) regulates transcription of BTBD1 [HTRIdb; PMID 20554955]
Binding partners, no direction known: BTBD2 [IntAct, SPIKE; PMID 12878161, 17145710]; CUL3 [HINT, HuRI, InnateDB, IntAct; PMID 17543862, 33961781, 34591642, 37207277, 21145461, 32296183]; NTAQ1 [HINT, HuRI, IntAct; PMID 33961781, 32296183]; TOP1 [HINT, HPRD, Lit-BM-17; PMID 11818025, 21092135]

Intercellular roles and location: intracellular